Organism: Mus musculus
Source: CORUM 5.0

Subunits:
- Adrb2
- Kcnj3
- Kcnj6

Complex: Adrb2-Kcnj3-Kcnj6 complex